Organism: Geobacter sulfurreducens (strain ATCC 51573 / DSM 12127 / PCA)

Member: Phosphate acyltransferase, gene plsX (GSU1600), UniProt Q74CS2, EC 2.3.1.274
  a fatty acyl-[ACP] + phosphate = an acyl phosphate + holo-[ACP] [RHEA:42292]
  Location: Cytoplasm
  Evidence for the pathway: by sequence model
Member: Glycerol-3-phosphate acyltransferase, gene plsY (GSU0507), UniProt P60926, EC 2.3.1.275
  an acyl phosphate + sn-glycerol 3-phosphate = a 1-acyl-sn-glycero-3-phosphate + phosphate [RHEA:34075]
  Location: Cell inner membrane; Multi-pass membrane protein
  Evidence for the pathway: by sequence model

Pathway: phospholipid metabolism (lipid metabolism) in Geobacter sulfurreducens (strain ATCC 51573 / DSM 12127 / PCA).
